Text mining of the figure suggests these Homo sapiens genes: SNHG17, CCR2, CCL13

Caption: The graphic illustration for role of oestrogen‐induced exosomal SNHG17‐CCL13‐CCR2‐M2 macrophage axis in ovarian cancer. Oestrogen treatment promotes ovarian cancer exosomes SNHG17 secretion, of which facilitates the macrophage M2 polarization via PI3K/Akt pathway. The activated M2 macrophage releases CCL13, binding to CCR2 and thus promotes ovarian cancer tumour growth and metastasis in vitro and in vivo
Paper: Tumour‐derived exosome SNHG17 induced by oestrogen contributes to ovarian cancer progression via the CCL13–CCR2–M2 macrophage axis. Haiyan Liang, et al. J Cell Mol Med. 2024 May;28(9). PMC11056704, F8
Pathway figure: Graphic illustration for role of oestrogen‐induced exosomal SNHG17‐CCL13‐CCR2‐M2 macrophage axis in ovarian cancer
